Organism: Kaposi sarcoma-associated herpesvirus
Source: miRTarBase
Content: experimentally tested microRNA to target interactions; genes are those of the organism named

Repressed targets with strong evidence (1):
- ORF50 (ORF50): Luciferase reporter assay (site TCCACATCCCCGATCCTTCCTG, CCCCAGAATGAAGGACATACCTA); PMID 20071580

microRNA: kshv-miR-K12-5-3p
